Caption: (A) Possible functional pathway for sudomotor nerves under dynamometry stimulation: efferent sweat fibers originate centrally in the areas regulating sweating, the preoptic area and anterior hyopothalamus (PO/AH), and peripherally by ACh. The fibers descend through the ipsilateral brainstem and medulla to synapse with the intermediolateral cell column neurons. The preganglionic fibers emerge from the anterior roots to reach (via the white rami communicantes) the chain ganglia. Unmyelinated postganglionic sympathetic class C fibers arise from the sympathetic ganglia to join the major peripheral nerves to reach the sweat glands, providing them with cholinergic innervations (Figure modified from ). (B) Diagram of the sudomotor axon reflex. The sudomotor axon reflex. Cholinergic agonists with neurotransmitters (ACh) applied through iontophoresis bind to muscarinic receptors causing local sweat production (DIR sweating). The cholinergic agonist simultaneously binds to nicotinic receptors on nerve terminals of sudomotor fibers and an impulse travels antidromically. At branch points this impulse travels orthodromically to a neighboring population of eccrine sweat glands causing an indirect axon mediated sweat response [AXR (1) and AXR (2) sweating].
Paper: Effect of the Heat-exposure on Peripheral Sudomotor Activity Including the Density of Active Sweat Glands and Single Sweat Gland Output. Jeong-Beom Lee, et al. Korean J Physiol Pharmacol. 2010 Oct;14(5):273-278. PMC2997411, F1
Pathway figure: Possible functional pathway for sudomotor nerves under dynamometry stimulation: efferent sweat fibers originate centrally in the areas regulating sweating, the preoptic area and anterior hyopothalamus (PO/AH), and peripherally by ACh
